Data on one enzyme class from the literature (BRENDA) (part 3 of 4)
Reaction: Exonucleolytic cleavage in the 3'- to 5'- direction to yield nucleoside 5'-phosphates

Source tissue:
- RNase R is a highly unstable protein in exponentially growing cells, but is stabilized in stationary phase and other stress conditions. Most of the RNase R in exponential phase has been shown to be linked with ribosomal proteins; Escherichia coli [Pobre 2015]
- breast adenocarcinoma cell; Mus musculus [Sporn 1969]
- CEM cell (T-lymphoblastoid); Homo sapiens [Espert 2005]
- DAUDI cell; Homo sapiens [Espert 2006]
- egg white; Chelonia mydas [Katekaew 2006]
- Ehrlich ascites carcinoma cell; Mus musculus [Sporn 1969]
- embryo; Mus musculus [Sporn 1969]
- embryo (cytotoxic ribonucleases with antitumor activity are found in the oocytes and early embryos of frogs); Lithobates catesbeianus [Hsu 2015]
- erythroleukemia cell; Homo sapiens [Caruccio 1994]
- gonad (ERI-1 expression restricted to the speramtheca); Caenorhabditis elegans [Kennedy 2004]
- HeLa cell; Homo sapiens [Ning Kwan 1977, Espert 2006]
- HeLa cell (strong interaction between NKRF-TAP and endogenous XRN2 in HeLa cells); Homo sapiens [Rother 2016]
- kidney; Mus musculus [Sporn 1969]
- liver; Mus musculus, Rattus norvegicus [Sporn 1969, Kumagai 1979, Kumagai 1985]
- neuron; Caenorhabditis elegans [Kennedy 2004]
- oocyte (cytotoxic ribonucleases with antitumor activity are found in the oocytes and early embryos of frogs); Lithobates catesbeianus [Hsu 2015]
- PBMC cell line; Homo sapiens [Espert 2005]

Post-translational modification:
- acetylation (residue Lys501 is acetylated in RNase II. This modification, reversibly controlled by the acetyltransferase Pka and the deacetylase CobB, a SIRT family deacetylase, affects binding of the substrate and thus decreases the catalytic activity of RNase II. Acetylation can regulate the activity of a bacterial ribonuclease. Lys501 is the major site of acetylation in this enzyme, but some other lysine residues in RNase II are also susceptible to acetylation. After enzyme inhibitor nicotinamide treatment, the acetylation level of RNase II increases 2-3fold in both wild-type and mutant strains. Inactivation of CobB increased the acetylation of wild-type RNase II); Escherichia coli [Song 2016]

Variants:
- DELTACSDb and DELTAS1b mutants, are more than 90% soluble. Similarly, the solubility of the RNB derivative, which lacks both putative RNA-binding domains, is also greater than 90%. The DELTACSDa mutant is only 60% soluble. Elimination of the whole CSD domain (DELTACSDb) or part of it (DELTACSDa) does not affect the exonucleolytic activity of RNase II, and even improves its activity significantly; Escherichia coli [Arraiano 2008]
- RNase RDELTACSDs is missing the first 221 amino acids of RNase R, which include CSD1 and CSD2. RNase RDELTABasic lacks the 83 amino acids from the C terminus, which comprise the low complexity, highly basic region. RNase RDELTAS1 is truncated 170 amino acids from the C-terminus to remove both the S1 domain and the low complexity, highly basic region. RNase RDELTACSDsDELTAS1 consists of the nuclease domain alone, and, therefore, lacks all of the putative RNA-binding domains. Decrease in affinity upon deletion of either the CSDs or the S1 domain. RNase RDELTABasic displays 2fold higher activity than full-length wild-type RNase R. RNase RDELTACSDs looses 30% of the activity of full-length RNase R on poly(A) 90% on the shorter A(17) substrate. The RNase RDELTACSDsDELTAS1 truncated protein retains only 0.5% activity of the full-length protein on poly(A), and only 0.02% activity on A(17). All of the RNase R-truncated proteins have comparable activity on A(4); Escherichia coli [Vincent 2009]
- Rrp44 242-1001 (Rrp44DELTAN) lacks the predicted N-terminal PIN domain, shows no detectable difference in activity toward ssRNA substrates as compared to recombinant Rrp44; Saccharomyces cerevisiae [Lorentzen 2008]
- construction of a large set of RNase II truncated proteins and comparison of them to the wild-type regarding their exoribonucleolytic activity and RNA-binding ability. The dissociation constants are determined using different single- or double-stranded substrates. The results obtained reveal that S1 is the most important domain in the establishment of stable RNAprotein complexes, and its elimination results in a drastic reduction on RNA-binding ability. The N-terminal CSD plays a very specific role in RNase II, preventing a tight binding of the enzyme to single-stranded poly(A) chains. The biochemical results obtained with a mutant that lacks both putative RNA-binding domains, reveals the presence of an additional region involved in RNA binding. Such region, is identified by sequence analysis and secondary structure prediction as a third putative RNA-binding domain located at the N-terminal part of RNB catalytic domain; Escherichia coli [Amblar 2006]
- construction of deletion mutant DELTArnb. Comparison of the mutant transcriptome with the wild-type, to determine the global effects of the deletion of the exoribonucleases in exponential phase, reveals that the deletion of RNase II significantly affects 187 transcripts. Many of the transcripts are actually down-regulated in the exoribonuclease mutants when compared to the wild-type control. The exoribonuclease also affects some stable RNAs. The RNase II mutant is shown to produce more biofilm than the wild-type control. Differential expression analysis of the transcriptome of exoribonucleases mutants and phenotypes, overview. For example, nirB (Nitrite reductase [NAD(P)H] large subunit) is down-regulated in DELTArnb with a fold-change of 0.36 while in the DELTArnr mutant nirB is up-regulated with a fold-change of 9.11; Escherichia coli [Pobre 2015]
- construction of deletion mutant DELTArnb. Comparison of the mutant transcriptome with the wild-type, to determine the global effects of the deletion of the exoribonucleases in exponential phase, reveals that the deletion of RNase R significantly affects 202 transcripts. Many of the transcripts are actually down-regulated in the exoribonuclease mutants when compared to the wild-type control. The exoribonuclease also affects some stable RNAs. The RNase R mutant is shown to produce more biofilm than the wild-type control. Differential expression analysis of the transcriptome of exoribonucleases mutants and phenotypes, overview; Escherichia coli [Pobre 2015]
- hybrid proteins are constructed by replacing the S1 domain of RNase II for the S1 from RNase R and PNPase, and their exonucleolytic activity and RNA-binding ability are examined. Both the S1 domains of RNase R and PNPase are able to partially reverse the drop of RNA-binding ability and exonucleolytic activity resulting from removal of the S1 domain of RNase II. The S1 domains investigated are not equivalent; Escherichia coli [Amblar 2007]
- A815F (degrades RNA duplexes with 7 or 14 nucleotides of ssRNA overhang significantly slower (about 4fold) than the wild-type enzyme); Saccharomyces cerevisiae [Lorentzen 2008]
- A815W (degrades RNA duplexes with 7 or 14 nucleotides of ssRNA overhang significantly slower (about 3fold) than the wild-type enzyme); Saccharomyces cerevisiae [Lorentzen 2008]
- C284Y (RNase II thermolability of the rnb500 phenotype is due to the Cys284Tyr mutation within the RNB domain, which abolishes activity by increasing protein kinetic instability at the nonpermissive temperature. Expression of RNase II C284Y and the double mutant (D126N and C284Y) does not allow growth at the nonpermissive temperature of 44°C. Structural mapping and partial multiple sequence alignment of RNase II thermosensitive phenotype mutations, overview); Escherichia coli [Reis 2019]
- C425A (cannot be classified as polymorphic in the Japanese population. In the Korean, Mongolian, Ovambo, Turkish, and German DNA no genotype other than homozygotic 425C allele in RNASE2 at each single nucleotide polymorphism site is found); Homo sapiens [Ueki 2008]
- D126N (site-directed mutagenesis, the RNase II mutant exhibits a slightly decreased growth at 44°C suggesting some thermosensitivity which does not account for a major phenotype. This individual mutation is not detrimental for the function of RNase II in vivo. the RNase II D126N variant exhibits substantial catalytic activity); Escherichia coli [Reis 2019]
- D126N/C284Y (site-directed mutagenesis, expression of RNase II C284Y and the double mutant (D126N and C284Y) does not allow growth at the nonpermissive temperature of 44°C); Escherichia coli [Reis 2019]
- D155M (truncated RNase II protein pETIIDELTACSD1DELTAS1 consisting of the nuclease domain alone, but lacking any part of CSD2. Removal of the RNA-binding domains does allow RNase II to proceed further); Escherichia coli [Vincent 2009]
- D201N (activity is highly impaired, 0.2% of the specific activity of wild-type enzyme); Escherichia coli [Barbas 2009]
- D201N (significant loss of activity in degradation of poly(A) (0.2% of that of the wild-type enzyme). Generates a 10-11-nt fragment as a major degradation product, although longer reaction times result in the usual 4-nt fragment as a secondary product); Escherichia coli [Barbas 2008]
- D201N site-directed mutagenesis, kinetic constants for enzyme-RNA interaction compared to the wild-type enzyme; Escherichia coli [Matos 2010]
- D201N/E390A (very similar specific specific activity to the wild-type); Escherichia coli [Barbas 2009]
- D201N/E390A site-directed mutagenesis, kinetic constants for enzyme-RNA interaction compared to the wild-type enzyme; Escherichia coli [Matos 2010]
- D201N/Y313F (shows less than 0.1% of the specific activity present in the wild-type); Escherichia coli [Barbas 2009]
- D201N/Y313F site-directed mutagenesis, kinetic constants for enzyme-RNA interaction compared to the wild-type enzyme; Escherichia coli [Matos 2010]
- D201N/Y313F/E390A (shows less than 0.1% of the specific activity present in the wild-type); Escherichia coli [Barbas 2009]
- D201N/Y313F/E390A site-directed mutagenesis, kinetic constants for enzyme-RNA interaction compared to the wild-type enzyme; Escherichia coli [Matos 2010]
- D207N (still retains 12% activity); Escherichia coli [Barbas 2008]
- D207N site-directed mutagenesis, kinetic constants for enzyme-RNA interaction compared to the wild-type enzyme; Escherichia coli [Matos 2010]
- D209N (catalytically inactive, is unable to complement RNase II deletion); Escherichia coli [Garza-Sanchez 2009]
- D209N (has less than 1% of the wild-type RNase activity, has similar affinities for the RNA substrate as the wild-type enzyme); Escherichia coli [Arraiano 2008]
- D209N site-directed mutagenesis, kinetic constants for enzyme-RNA interaction compared to the wild-type enzyme; Escherichia coli [Matos 2010]
- D210N (significant loss of activity in degradation of poly(A) (0.3% of that of the wild-type enzyme). Generates a 10-11-nt fragment as a major degradation product, although longer reaction times result in the usual 4-nt fragment as a secondary product); Escherichia coli [Barbas 2008]
- D210N site-directed mutagenesis, kinetic constants for enzyme-RNA interaction compared to the wild-type enzyme; Escherichia coli [Matos 2010]
- D275A (is stable and produced in amounts similar to those seen for the wild-type enzyme, but it cannot repress competence); Legionella pneumophila [Charpentier 2008]
- D278N (mutation at the catalytic center of RNase R, is inactive on A(4), but retains 4% activity of wild-type RNase R on poly(A) and A(17)); Escherichia coli [Vincent 2009]
- D283R (is stable and produced in amounts similar to those seen for the wild-type enzyme, but it cannot repress competence); Legionella pneumophila [Charpentier 2008]
- D551N (abolishes the exonucleolytic activity); Saccharomyces cerevisiae [Lorentzen 2008]
- D551N (mutation in Rrp44-cat abolishes the exonucleolytic activity of Rrp44 without affecting its ability to bind RNA); Saccharomyces cerevisiae [Schneider 2007]
- E390A (specific activity is very similar to that of the wild-type); Escherichia coli [Barbas 2009]
- E390A site-directed mutagenesis, kinetic constants for enzyme-RNA interaction compared to the wild-type enzyme; Escherichia coli [Matos 2010]
- E542A (extraordinary catalysis and binding abilities that turns RNase II into a super-enzyme. More than a 100fold increase in the specific exoribonucleolytic activity, significantly increases affinity for the poly(A) substrate); Escherichia coli [Barbas 2009]
- E542A site-directed mutagenesis, kinetic constants for enzyme-RNA interaction compared to the wild-type enzyme; Escherichia coli [Matos 2010]
- F358A (the protein is 2fold more active than the wild-type); Escherichia coli [Barbas 2008]
- F358A site-directed mutagenesis, kinetic constants for enzyme-RNA interaction compared to the wild-type enzyme; Escherichia coli [Matos 2010]
- K501Q (site-directed mutagenesis, mutation of Lys501 results in up to 80% reduction in acetylation of RNase II); Escherichia coli [Song 2016]
- K501R (site-directed mutagenesis, mutation of Lys501 results in up to 80% reduction in acetylation of RNase II); Escherichia coli [Song 2016]
- R500A (shows more than a 40000fold reduction in specific activity when compared with the wild-type); Escherichia coli [Barbas 2009]
- R500A site-directed mutagenesis, kinetic constants for enzyme-RNA interaction compared to the wild-type enzyme; Escherichia coli [Matos 2010]
- R500K (shows less than 0.1% of the specific activity present in the wild-type); Escherichia coli [Barbas 2009]
- Y253A (26% of the activity of the enzyme persists, significantly impairs RNA binding); Escherichia coli [Barbas 2008]
- Y253A site-directed mutagenesis, kinetic constants for enzyme-RNA interaction compared to the wild-type enzyme; Escherichia coli [Matos 2010]
- Y253A/F358A (12% of the activity of the enzyme persists, whereas RNA binding affinity is not significantly affected); Escherichia coli [Barbas 2008]
- Y253A/F358A site-directed mutagenesis, kinetic constants for enzyme-RNA interaction compared to the wild-type enzyme; Escherichia coli [Matos 2010]
- Y313A (100fold reduction of specific activity); Escherichia coli [Barbas 2009]
- Y313A site-directed mutagenesis, kinetic constants for enzyme-RNA interaction compared to the wild-type enzyme; Escherichia coli [Matos 2010]
- Y313F (specific activity is very similar to that of the wild-type); Escherichia coli [Barbas 2009]
- Y313F site-directed mutagenesis, kinetic constants for enzyme-RNA interaction compared to the wild-type enzyme; Escherichia coli [Matos 2010]
- Y313F/E390A (specific activity is not affected); Escherichia coli [Barbas 2009]
- Y313F/E390A site-directed mutagenesis, kinetic constants for enzyme-RNA interaction compared to the wild-type enzyme; Escherichia coli [Matos 2010]

Subunits:
- NMR solution structure of recombinant rRC-RNase 2, the rRC-RNase 2 comprises three alpha-helices and two sets of antiparallel beta-sheets, RNAse 2 structure comparisons, overview. Enzyme analysis by NMR spectroscopy and tertiary structure calculations; Lithobates catesbeianus [Hsu 2015]
- human Rrp44 proteins shows an overall structure similar to that of Escherichia coli RNase II; Homo sapiens [Barbas 2008]
- x * 12967, MALDI-TOF mass spectrometry; Chelonia mydas [Katekaew 2006]
- x * 13000, SDS-PAGE; Chelonia mydas [Katekaew 2006]
- monomer (1 * 67000); Mammalia, Drosophila sp. (in: flies), Escherichia coli, Homo sapiens, Saccharomyces cerevisiae, Haloferax volcanii, Caenorhabditis elegans, Embryophyta, Streptomyces coelicolor, Chlamydomonas sp., Synechocystis sp., uncultured Gammaproteobacteria bacterium [Bollenbach 2004]
- monomer (1 * 70000); Escherichia coli [Mitchell 1997]

Molecular weight:
- 12967 Da (x * 12967, MALDI-TOF mass spectrometry); Chelonia mydas [Katekaew 2006]
- 13000 Da (x * 13000, SDS-PAGE); Chelonia mydas [Katekaew 2006]
- 160000 Da (SDS-PAGE); Saccharomyces cerevisiae [Stevens 2001]
- 175000 Da (amino acid sequence); Saccharomyces cerevisiae [Stevens 2001]
- 33000 Da (SDS-PAGE); Homo sapiens [Caruccio 1994]
- 35000 Da (gel filtration); Escherichia coli [Schmidt 1978]
- 37000 Da (native state gel filtration); Homo sapiens [Caruccio 1994]
- 65000 Da (sucrose density gradient centrifugation); Escherichia coli [Nossal 1968]
- 67000 Da (1 * 67000); Mammalia, Drosophila sp. (in: flies), Escherichia coli, Homo sapiens, Saccharomyces cerevisiae, Haloferax volcanii, Caenorhabditis elegans, Embryophyta, Streptomyces coelicolor, Chlamydomonas sp., Synechocystis sp., uncultured Gammaproteobacteria bacterium [Bollenbach 2004]
- 70000 Da; Escherichia coli [Mitchell 1997]
- 70000 Da (SDS-PAGE); Escherichia coli [Coburn 1996]
- 80000 Da (SDS-PAGE); Rattus norvegicus [Kumagai 1979]
- 80000-90000 Da (native and SDS-PAGE, gel filtration); Escherichia coli [Gupta 1977]
- 83000 Da (gel filtration); Rattus norvegicus [Kumagai 1979]
- 88000 Da (gel filtration); Rattus norvegicus [Kumagai 1985]
- 92000 Da (SDS-PAGE); Rattus norvegicus [Kumagai 1985]

pH optimum:
- 7-10; Saccharomyces cerevisiae [Stevens 1978]
- 7-8; Escherichia coli [Spahr 1964]
- 7.4 (minor pH optimum); Lacticaseibacillus casei [Keir 1964]
- 7.5-8; Rattus norvegicus [Kumagai 1979]
- 7.5-9; Homo sapiens [Jiang 2002]
- 8; Escherichia coli [Arraiano 2008]
- 8 (assay at); Escherichia coli [Reis 2019, Song 2016]
- 8-8.2; Lacticaseibacillus casei [Keir 1964]

pH range:
- 6-9 (11% of the optimal activity observed at pH 6.0, 55% at pH 9.0); Escherichia coli [Spahr 1964]
- 7-8; Homo sapiens [Caruccio 1994]

Temperature optimum:
- 30 °C (assay at); Escherichia coli [Reis 2019]
- 37 assay at; Escherichia coli [Matos 2010]
- 37 °C (assay at); Escherichia coli [Song 2016]

Thermal stability:
- Following cell growth at 10°C by counting viable cells, rather than by turbidity, yields very similar growth rates. The doubling times are about 7 h for the wildtype strain and 15.5 h for the rnr mutant strain.; Pseudomonas putida [Fonseca 2008]
- In LB medium, inactivation of the rnr gene impairs growth at 4°C, but not at 30°C (dispensability of RNase R). Other nucleases can perform its role under these conditions; Pseudomonas putida [Fonseca 2008]
- Significant reduction of the growth rate at 10°C: the doubling time increased from 6 h in the wild-type strain to 16.5 h in the rnr mutant strain.; Pseudomonas putida [Fonseca 2008]
- The expression of the rnr gene increases less than twofold after a 2-h cold shock in which the culture temperature is decreased from 30°C to 10°C.; Pseudomonas putida [Fonseca 2008]
- 37 °C (for 5 min, in absence of substrate, less than 1% of activity remains); Escherichia coli [Coburn 1996]
- 37 °C (in presence of substrate, product or deoxy-oligonucleotides (dC)27: active up to 60 min); Escherichia coli [Coburn 1996]
- 44 °C (enzyme inactivation, RNase II is thermolabile); Escherichia coli [Reis 2019]
- 50 °C (in 0.1 M Tris-Cl, pH 8.0, for 15 min, loss of 20-30% of activity); Mus musculus [Sporn 1969]
- 50 °C (in 0.1 M Tris-Cl, pH 8.0, for 60 min, loss of 40-60% of activity); Mus musculus [Sporn 1969]
- 60 °C (for 1 min completely destroys enzyme activity); Homo sapiens [Ning Kwan 1977]
- 90 °C (for 1 min, no activity remains); Rattus norvegicus [Kumagai 1979]

Stability:
- RNase R is a highly unstable protein in exponentially growing cells, but is stabilized in stationary phase and other stress conditions. Most of the RNase R in exponential phase has been shown to be linked with ribosomal proteins; Escherichia coli [Pobre 2015]

Storage:
- -10°C, 1.5 ml aliquots, 1 mg of protein per ml, 6 months, small decrease of activity; Lacticaseibacillus casei [Keir 1964]
- -20°C, lyophilized purified enzyme, addition of 25 mg of bovine serum mercaptalbumin, stable for at least 2 months; Escherichia coli [Spahr 1964]
- -20°C, small aliquots of purified enzyme, 10% glycerol, stable for at least 19 months; Escherichia coli [Gupta 1977]
- -70°C; Spinacia oleracea [Hsu-Ching 1991]
- -70°C, more than 50% of activity after more than a year; Mus musculus [Sporn 1969]
- -70°C, stable for at least 1 month without loss of activity; Escherichia coli [Schmidt 1978]
- 0°C, half-life of 5-7 days; Escherichia coli [Schmidt 1978]
- 4°C, 10-ml fractions containing 1 mg trypsin inhibitor carrier protein because RNase II loses activity under this conditions at protein concentrations below 0.1 mg/ml; Homo sapiens [Caruccio 1994]
- deep frozen, lyophilized crude enzyme, several months, stable; Escherichia coli [Spahr 1964]
- frozen, crude enzyme, 1 month, stable; Escherichia coli [Spahr 1964]

Crystal structure:
- native RNase II and its RNA-bound complex; Escherichia coli [Arraiano 2008]
- Rrp44 in complex with single-stranded RNA, to 2.3 A resolution. Structure of Rrp44 displays CSD1, CSD2, RNB, and S1 domains. The two N-terminal cold shock domains (CSD1, residues 271-399; CSD2, residues 400-475) and the C-terminal S1 domain (residues 911-998) display characteristic OB folds, with five antiparallel beta strands organized in a beta barrel structure. CSD1 is fused to an N-terminal alpha helix (residues 261-268) and the S1 domain has an insertion of three beta strands (between beta3 and beta4) as compared to a standard OB fold. The RNB domain is centered around a core and is surrounded by several alpha helices; Saccharomyces cerevisiae [Lorentzen 2008]
- three RNA-binding domains come together to form a clamp-like assembly, which can only accommodate single stranded RNA. This leads into a narrow, basic channel that ends at the putative catalytic center that is completely enclosed within the body of the protein. The putative path for RNA agrees well with biochemical data indicating that a 3' single strand overhang of 7-10 nt is necessary for binding and hydrolysis by RNase II. The presence of the clamp and the narrow channel provides an explanation for the processivity of RNase II and for why its action is limited to single stranded RNA; Escherichia coli [Zuo 2006]

Cloning:
- DNA fragments corresponding to the entire open reading frame in each gene are subcloned into a TA cloning vector; Homo sapiens [Ueki 2008]
- Escherichia coli strain JM109; Escherichia coli [Amblar 2005]
- expressed in Drosophila cell line; Drosophila melanogaster [Andrulis 2002]
- expressed in Escherichia coli (XL-1); Saccharomyces cerevisiae [Burkard 2000]
- expressed in Escherichia coli as a glutathione-S-transferasa fusion protein; Arabidopsis thaliana [Chekanova 2002]
- expressed in Escherichia coli strain BL21(DE3); Homo sapiens [Jiang 2002]
- expression in Escherichia coli; Saccharomyces cerevisiae [Dziembowski 2007]
- expression in Escherichia coli M15pREP4; Trypanosoma brucei [Brecht 2005]
- Expression of rnr mutant (inactivation of Rnase R) is performed in Escherichia coli. Overexpression of genes corresponding to the flagellar apparatus or to the biosynthesis of cofactors by the absence of RNase R gene.; Pseudomonas putida [Fonseca 2008]
- full-length Rrp44 (residues 1-1001) and truncated constructs of Rrp44 expressed from a pETM11 vector in Escherichia coli; Saccharomyces cerevisiae [Lorentzen 2008]
- into the pET-15b vector, cloned into Escherichia coli DH5alpha, subsequently transformed into Escherichia coli strain BL21(DE3); Salmonella enterica subsp. enterica serovar Typhimurium [Domingues 2009]
- into the pET-15b vector, transformed into Escherichia coli Novablue, subsequently transformed into Escherichia coli strain BL21(DE3); Streptococcus pneumoniae [Domingues 2009]
- pACYC184 derivative expressing RNase II, RNase II lacking cold shock domain-1 or mutant D209N under araBAD promoter. PACYC184 derivative expressing RNase R under araBAD promoter. RNase II and mutant D209N overexpressed from pET plasmid constructs in CH12 DELTArna cells; Escherichia coli [Garza-Sanchez 2009]
- recombinant expression of His6-tagged wild-type and mutant enzymes in Escherichia coli strain BL21(DE3), enzyme expression for complementation in Escherichia coli MG1693-derivative strain CMA401; Escherichia coli [Reis 2019]
- recombinant expression of RC-RNase 2 with an extra Met at its N-terminus in Escherichia coli strain BL21(DE3) in inclusion bodies; Lithobates catesbeianus [Hsu 2015]
- recombinant overexpression of His-tagged wild-type non-acetylated and acetylated RNase II and of FLAG-tagged wild-type and mutant enzymes in Escherichia coli strain BL21(DE3) lacking Pka or CobB; Escherichia coli [Song 2016]
- RNase II wild-type, mutant and truncated proteins, cloned into plasmid pFCT6.1, overexpressed in Escherichia coli BL21(DE3); Escherichia coli [Arraiano 2008]
- RNase R and RNase II constructs cloned into vector pET44R and overexpressed in Escherichia coli BL21II-R-(DE3)pLysS; Escherichia coli [Vincent 2009]
- vapour-diffusion method, wild-type RNase II is crystallized in two crystal forms, both of which belonged to space group P2(1). X-ray diffraction data are collected to 2.44 and 2.75 A resolution, with unit-cell parameters a = 56.8, b = 125.7, c = 66.2 A, beta = 111.9° and a = 119.6, b = 57.2, c = 121.2 A, beta = 99.7°, respectively. The RNase II D209N mutant gives crystals that belonged to space group P6(5), with unit-cell parameters a = b = 86.3, c = 279.2 A, and diffract to 2.74 A; Escherichia coli [McVey 2006]
- wild-type and mutants overexpressed from pFCT6.9 vector as His6-tagged fusion proteins in Escherichia coli BL21(DE3); Escherichia coli [Barbas 2009]
- wild-type and RNase II mutants cloned into plasmid pFCT6.9 and expressed in Escherichia coli BL21(DE3); Escherichia coli [Barbas 2008]
- wild-type Rrp44, Rrp44-20, and Rrp44-cat are expressed in Escherichia coli as GST fusions; Saccharomyces cerevisiae [Schneider 2007]
- X-ray crystallographic structures of both the ligand-free (at 2.44 A resolution) and RNA-bound (at 2.74 A resolution) forms of RNase II. Structures show that RNase II is organized into four domains: two cold-shock domains, one RNB catalytic domain, which has an unprecedented alphabeta-fold, and one S1 domain. The active site is buried within the RNB catalytic domain, in a pocket formed by four conserved sequence motifs. The structure shows that the catalytic pocket is only accessible to single-stranded RNA, and explains the specificity for RNA versus DNA cleavage. It also explains the dynamic mechanism of RNA degradation by providing the structural basis for RNA translocation and enzyme processivity; Escherichia coli [Frazao 2006]

Enzyme: EC 3.1.13.1: exoribonuclease II.

References:
[Spahr 1964] Spahr, P.F. Purification and properties of ribonuclease II from Escherichia coli (1964), J. Biol. Chem., 239, 3716-3726.
[Nossal 1968] Nossal, N.G.; Singer, M.F. The processive degradation of individual polyribonucleotide chains. I. Escherichia coli ribonuclease II (1968), J. Biol. Chem., 243, 913-922.
[Schmidt 1978] Schmidt, F.J.; McClain, W.H. An Escherichia coli ribonuclease which removes an extra nucleotide from a biosynthetic intermediate of bacteriophage T4 proline transfer RNA (1978), Nucleic Acids Res., 5, 4129-4139.
[Gupta 1977] Gupta, R.S.; Kasai, T.; Schlessinger, D. Purification and some novel properties of Escherichia coli RNase II (1977), J. Biol. Chem., 252, 8945-8949.
[Ning Kwan 1977] Ning Kwan, C. A cytoplasmic exoribonuclease from HeLa cells (1977), Biochim. Biophys. Acta, 479, 322-331.
[Stevens 1978] Stevens, A. An exoribonuclease from Saccharomyces cerevisiae: effect of modifications of 5'-end groups on the hydrolysis of substrates to 5'-mononucleotides (1978), Biochem. Biophys. Res. Commun., 81, 656-661.
[Keir 1964] Keir, H.M.; Mathog, R.H.; Carter, C.E. Purification of a potassium ion-activated RNA, 5'-phosphodiesterase from Lactobacillus casei (1964), Biochemistry, 3, 1188-1193.
[Sporn 1969] Sporn, M.B.; Lazarus, H.M.; Smith, J.M.; Henderson, W.R. Studies on nuclear exoribonucleases. 3. Isolation and properties of the enzyme from normal and malignant tissues of the mouse (1969), Biochemistry, 8, 1698-1706.
[Kumagai 1979] Kumagai, H.; Igarshi, K.; Tanaka, K.; Nakao, H.; Hirose, S. A microsomal exoribonuclease from rat liver (1979), Biochim. Biophys. Acta, 566, 192-199.
[Kumagai 1985] Kumagai, H.; Nakamura, M.; Ozaki, N.; Igarashi, K.; Hirose, S. Purification and mode of action of a microsomal exoribonuclease from rat liver (1985), Biochim. Biophys. Acta, 827, 431-438.
[Coburn 1996] Coburn, G.A.; Mackie, G.A. Overexpression, purification, and properties of Escherichia coli ribonuclease II (1996), J. Biol. Chem., 271, 1048-1053.
[Caruccio 1994] Caruccio, N.; Ross, J. Purification of a human polyribosome-associated 3'-5'exoribonuclease (1994), J. Biol. Chem., 269, 31814-31821.
[Hsu-Ching 1991] Hsu-Ching, C.; Stern, D.B. Specific ribonuclease activities in spinach chloroplasts promote mRNA maturation and degradation (1991), J. Biol. Chem., 266, 24205-24211.
[Mitchell 1997] Mitchell, P.; Petfalski, E.; Shevchenko, A.; Mann, M.; Tollervey, D. The exosome: A conserved eukaryotic RNA processing complex containing multiple 3'- to 5'-exoribonucleases (1997), Cell, 91, 457-466.
[Stevens 2001] Stevens, A. 5'-Exoribonuclease 1: Xrn1 (2001), Methods Enzymol., 342, 251-259.
[Burkard 2000] Burkard, K.T.D.; Butler, J.S. A nuclear 3'-5' exonuclease involved in mRNA degradation interacts with poly(A) polymerase and the hnRNA protein Np13p (2000), Mol. Cell. Biol., 20, 604-616.
[Andrulis 2002] Andrulis, E.D.; Werner, J.; Nazarian, A.; Erdjument-Bromage, H.; Tempst, P.; Lis, J.T. The RNA processing exosome is linked to elongating RNA polymerase II in Drosophila (2002), Nature, 420, 837-841.
[Chekanova 2002] Chekanova, J.A.; Dutko, J.A.; Mian, I.S.; Belostotsky, D.A. Arabidopsis thaliana exosome subunit AtRrp4p is a hydrolytic 3' -> 5' exonuclease containing S1 and KH RNA-binding domains (2002), Nucleic Acids Res., 30, 695-700.
[Jiang 2002] Jiang, T.; Altman, S. A protein subunit of human RNase P, Rpp14, and its interacting partner, OIP2, have 3'->5' exoribonuclease activity (2002), Proc. Natl. Acad. Sci. USA, 99, 5295-5300.
[Amblar 2005] Amblar, M.; Arraiano, C.M. A single mutation in Escherichia coli ribonuclease II inactivates the enzyme without affecting RNA binding (2005), FEBS J., 272, 363-374.
[Espert 2006] Espert, L.; Eldin, P.; Gongora, C.; Bayard, B.; Harper, F.; Chelbi-Alix, M.K.; Bertrand, E.; Degols, G.; Mechti, N. The exonuclease ISG20 mainly localizes in the nucleolus and the Cajal (Coiled) bodies and is associated with nuclear SMN protein-containing complexes (2006), J. Cell. Biochem., 98, 1320-1333.
[Espert 2005] Espert, L.; Degols, G.; Lin, Y.L.; Vincent, T.; Benkirane, M.; Mechti, N. Interferon-induced exonuclease ISG20 exhibits an antiviral activity against human immunodeficiency virus type 1 (2005), J. Gen. Virol., 86, 2221-2229.
[Brecht 2005] Brecht, M.; Niemann, M.; Schluter, E.; Muller, U.F.; Stuart, K.; Goringer, H.U. TbMP42, a protein component of the RNA editing complex in african trypanosomes, has endo-exoribonuclease activity (2005), Mol. Cell, 17, 621-630.
[Kennedy 2004] Kennedy, S.; Wang, D.; Ruvkun, G. A conserved siRNA-degrading RNase negatively regulates RNA interference in C. elegans (2004), Nature, 427, 645-649.
[Bollenbach 2004] Bollenbach, T.J.; Schuster, G.; Stern, D.B. Cooperation of endo- and exoribonucleases in chloroplast mRNA turnover (2004), Prog. Nucleic Acid Res. Mol. Biol., 78, 305-337.
[Amblar 2007] Amblar, M.; Barbas, A.; Gomez-Puertas, P.; Arraiano, C.M. The role of the S1 domain in exoribonucleolytic activity: substrate specificity and multimerization (2007), RNA, 13, 317-327.
[McVey 2006] McVey, C.E.; Amblar, M.; Barbas, A.; Cairrao, F.; Coelho, R.; Romao, C.; Arraiano, C.M.; Carrondo, M.A.; Frazao, C. Expression, purification, crystallization and preliminary diffraction data characterization of Escherichia coli ribonuclease II (RNase II) (2006), Acta Crystallogr. Sect. F, 62, 684-687.
[Amblar 2006] Amblar, M.; Barbas, A.; Fialho, A.M.; Arraiano, C.M. Characterization of the functional domains of Escherichia coli RNase II (2006), J. Mol. Biol., 360, 921-933.
[Zuo 2006] Zuo, Y.; Vincent, H.A.; Zhang, J.; Wang, Y.; Deutscher, M.P.; Malhotra, A. Structural basis for processivity and single-strand specificity of RNase II (2006), Mol. Cell, 24, 149-156.
[Schneider 2007] Schneider, C.; Anderson, J.T.; Tollervey, D. The exosome subunit Rrp44 plays a direct role in RNA substrate recognition (2007), Mol. Cell, 27, 324-331.
[Dziembowski 2007] Dziembowski, A.; Lorentzen, E.; Conti, E.; Seraphin, B. A single subunit, Dis3, is essentially responsible for yeast exosome core activity (2007), Nat. Struct. Mol. Biol., 14, 15-22.
[Frazao 2006] Frazao, C.; McVey, C.E.; Amblar, M.; Barbas, A.; Vonrhein, C.; Arraiano, C.M.; Carrondo, M.A. Unravelling the dynamics of RNA degradation by ribonuclease II and its RNA-bound complex (2006), Nature, 443, 110-114.
[Katekaew 2006] Katekaew, S.; Torikata, T.; Araki, T. The complete amino acid sequence of green turtle (Chelonia mydas) egg white ribonuclease (2006), Protein J., 25, 316-327.
[Fonseca 2008] Fonseca, P.; Moreno, R.; Rojo, F. Genomic analysis of the role of RNase R in the turnover of Pseudomonas putida mRNAs (2008), J. Bacteriol., 190, 6258-6263.
[Barbas 2008] Barbas, A.; Matos, R.G.; Amblar, M.; López-Vinas, E.; Gomez-Puertas, P.; Arraiano, C.M. New insights into the mechanism of RNA degradation by ribonuclease II identification of the residue responsible for setting the RNase II end product (2008), J. Biol. Chem., 283, 13070-13076.
[Ueki 2008] Ueki, M.; Takeshita, H.; Fujihara, J.; Takatsuka, H.; Yuasa, I.; Iida, R.; Yasuda, T. Three single nucleotide polymorphisms leading to non-synonymous amino acid substitution in the human ribonuclease 2 and angiogenin genes exhibit markedly less genetic heterogeneity in six populations (2008), Cell Biochem. Funct., 26, 718-722.
[Charpentier 2008] Charpentier, X.; Faucher, S.P.; Kalachikov, S.; Shuman, H.A. Loss of RNase R induces competence development in Legionella pneumophila (2008), J. Bacteriol., 190, 8126-8136.
[Vincent 2009] Vincent, H.A.; Deutscher, M.P. The roles of individual domains of RNase R in substrate binding and exoribonuclease activity. The nuclease domain is sufficient for digestion of structured RNA (2009), J. Biol. Chem., 284, 486-494.
[Arraiano 2008] Arraiano, C.M.; Barbas, A.; Amblar, M. Characterizing ribonucleases in vitro examples of synergies between biochemical and structural analysis (2008), Methods Enzymol., 447, 131-160.
[Lorentzen 2008] Lorentzen, E.; Basquin, J.; Tomecki, R.; Dziembowski, A.; Conti, E. Structure of the active subunit of the yeast exosome core, Rrp44: diverse modes of substrate recruitment in the RNase II nuclease family (2008), Mol. Cell, 29, 717-728.
[Domingues 2009] Domingues, S.; Matos, R.G.; Reis, F.P.; Fialho, A.M.; Barbas, A.; Arraiano, C.M. Biochemical characterization of the RNase II family of exoribonucleases from the human pathogens Salmonella typhimurium and Streptococcus pneumoniae (2009), Biochemistry, 48, 11848-11857.
[Barbas 2009] Barbas, A.; Matos, R.G.; Amblar, M.; Lopez-Vinas, E.; Gomez-Puertas, P.; Arraiano, C.M. Determination of key residues for catalysis and RNA cleavage specificity: one mutation turns RNase II into a "SUPER-ENZYME" (2009), J. Biol. Chem., 284, 20486-20498.
[Garza-Sanchez 2009] Garza-Sanchez, F.; Shoji, S.; Fredrick, K.; Hayes, C.S. RNase II is important for A-site mRNA cleavage during ribosome pausing (2009), Mol. Microbiol., 73, 882-897.
[Matos 2010] Matos, R.G.; Barbas, A.; Arraiano, C.M. Comparison of EMSA and SPR for the characterization of RNA-RNase II complexes (2010), Protein J., 29, 394-397.
[Hsu 2015] Hsu, C.H.; Chang, C.F.; Liao, Y.D.; Wu, S.H.; Chen, C. Solution structure and base specificity of cytotoxic RC-RNase 2 from Rana catesbeiana (2015), Arch. Biochem. Biophys., 584, 70-78 .
[Pobre 2015] Pobre, V.; Arraiano, C. Next generation sequencing analysis reveals that the ribonucleases RNase II, RNase R and PNPase affect bacterial motility and biofilm formation in E. coli (2015), BMC Genomics, 16, 72-83 .
[Rother 2016] Rother, S.; Bartels, M.; Schweda, A.T.; Resch, K.; Pallua, N.; Nourbakhsh, M. NF-kappaB-repressing factor phosphorylation regulates transcription elongation via its interactions with 5'->3' exoribonuclease 2 and negative elongation factor (2016), FASEB J., 30, 174-185 .
[Reis 2019] Reis, F.P.; Barria, C.; Gomez-Puertas, P.; Gomes, C.M.; Arraiano, C.M. Identification of temperature-sensitive mutations and characterization of thermolabile RNase II variants (2019), FEBS Lett., 593, 352-360 .
[Song 2016] Song, L.; Wang, G.; Malhotra, A.; Deutscher, M.P.; Liang, W. Reversible acetylation on Lys501 regulates the activity of RNase II (2016), Nucleic Acids Res., 44, 1979-1988 .